Pathway figure: ROS‐dependent priming and activation of the intrinsic cell death pathway
Paper: Oxidative stress in the aging substantia nigra and the etiology of Parkinson's disease. Benjamin G. Trist, et al. Aging Cell. 2019 Dec;18(6):e13031. PMC6826160, F5
Automatic matches of the figure's words to Homo sapiens gene names (unchecked): CASP9, VDAC2, OPA1

Caption: ROS‐dependent priming and activation of the intrinsic cell death pathway. In active mitochondria, cardiolipin (CL) anchors cytochrome c (Cyt C) in the inner mitochondrial membrane (IMM) between complexes III and IV of the ETC. The structure of inner mitochondrial membrane cristae junctions is maintained by OPA1 oligomers. Anti‐apoptotic Bcl‐2 family proteins (Bcl‐2, Bcl‐xL) dominate over pro‐apoptotic Bcl‐2 family proteins (Bak, Bax) preventing outer mitochondrial membrane (OMM) permeabilization and the induction of apoptosis. VDAC2 binding also inhibits Bak activation. Toxins such as MPTP and Rotenone (and possibly genetic mutations; Parkin, PINK‐1) induce significant mitochondrial oxidative stress, which triggers cristae remodeling via OPA1 oligomer dissociation, and catalyzes the disconnection of Cyt C from CL following oxidation of CL. Oxidized CL relocates to the OMM, where it binds cytoplasmic truncated (t)‐BID, and Cyt C accumulates in the intermembrane space (IMS). This does not trigger the intrinsic cell death pathway, but is thought to prime mitochondria for the release of Cyt C and other pro‐apoptotic factors (Smac, AIF; not shown) upon compounding cellular stress signals. Additional oxidative stress impairs Bcl‐2/Bcl‐xL and VDAC2 and activates p53/JNK and Bax/Bak, causing translocation of Bax/Bak to the OMM with the help of outer membrane CL‐BID complexes. This triggers OMM permeabilization and the release of Cyt C, Smac, and AIF. In the cytoplasm (Cyto), Cyt C binds to Apaf‐1 and procaspase‐9, which together activate executioner caspases that trigger apoptosis
